4-carboxymethylenebut-2-en-4-olide lactonohydrolase
KEGG reaction R06835

[Equation]
2,5-Dichloro-carboxymethylenebut-2-en-4-olide + H2O <=> 2,5-Dichloro-4-oxohex-2-enedioate

[Compounds]
- H2O (C00001, H2O)
- 2,5-Dichloro-carboxymethylenebut-2-en-4-olide (C12834, C6H2Cl2O4)
- 2,5-Dichloro-4-oxohex-2-enedioate (C12835, C6H4Cl2O5)

[Substrate-product pairs]
- 2,5-Dichloro-carboxymethylenebut-2-en-4-olide / 2,5-Dichloro-4-oxohex-2-enedioate (RC02686)

[Pathways]
- Chlorocyclohexane and chlorobenzene degradation (map00361)
- Metabolic pathways (map01100)
- Microbial metabolism in diverse environments (map01120)

[Enzymes]
- carboxymethylenebutenolidase (EC 3.1.1.45)

[Orthologs]
- carboxymethylenebutenolidase (clcD, K01061): human CMBL; budding yeast YDL086W; Arabidopsis AT2G32520; E. coli ysgA

[Comment]
- tcbE
